Acetylcysteine
Poeciliopsis lucida, Comparative Toxicogenomics Database, MeSH D000111

Interactions in context:
- Acetylcysteine inhibits the reaction [Arsenic Trioxide results in increased activity of CASP3 protein] (PMID 23023949)

Effects on cell and tissue processes:
- Acetylcysteine inhibits the reaction [[[Atrazine affects cellular response to chemical stimulus] which results in decreased metabolism of Tretinoin] which results in increased abundance of Tretinoin], in Hepatocytes, Cell Line, Tumor, Intracellular Space (PMID 35608517)
- Acetylcysteine inhibits the reaction [[[imidacloprid affects cellular response to chemical stimulus] which results in decreased metabolism of Tretinoin] which results in increased abundance of Tretinoin], in Hepatocytes, Cell Line, Tumor, Intracellular Space (PMID 35608517)
- Acetylcysteine inhibits the reaction [Arsenic Trioxide results in increased positive regulation of apoptotic process], in Hepatocytes, Cell Line, Tumor (PMID 23023949)
- Acetylcysteine inhibits the reaction [Arsenic Trioxide results in decreased positive regulation of glutathione peroxidase activity], in Hepatocytes, Cell Line, Tumor (PMID 23023949)
- Acetylcysteine inhibits the reaction [Arsenic Trioxide results in decreased positive regulation of mitochondrial membrane potential], in Hepatocytes, Cell Line, Tumor (PMID 23023949)
- Acetylcysteine inhibits the reaction [Arsenic Trioxide results in increased positive regulation of reactive oxygen species biosynthetic process], in Hepatocytes, Cell Line, Tumor (PMID 23023949)
